role of erk5 in neuronal survival pathway
Signed pathway graph from BioCarta. Organism: Homo sapiens.
Genes (16): AKT1, CREB1, GRB2, HRAS, MAP2K1, MAP2K2, MAP2K5, MAPK1, MAPK3, MAPK7, MEF2A, NTRK1, PDPK1, PLCG1, RAF1, RPS6KA1

GTP activates or gives rise to (+) HRAS; GDP
HRAS activates or gives rise to (+) RAF1; HRAS; GDP
RAF1 activates or gives rise to (+) MAP2K1
PIP2 activates or gives rise to (+) PIP3
neurotrophin/TRkA is a complex of NTRK1, neurotrophin
neurotrophin/TRkA activates or gives rise to (+) neurotrophin/TRkA (cy); PLCG1; PI3K; SHC/GRB2/SOS-1
SHC/GRB2/SOS-1 activates or gives rise to (+) GDP
PI3K activates or gives rise to (+) PIP3
PIP3 activates or gives rise to (+) PDPK1
PDPK1 activates or gives rise to (+) AKT1
AKT1 promotes (+) positive regulation of axon extension (process); cell survival (process)
neurotrophin/TRkA (cy) activates or gives rise to (+) MAP2K5
MAP2K5 activates or gives rise to (+) MAPK7
MAPK7 activates or gives rise to (+) RPS6KA1; MEF2; MAPK7
MEF2 promotes (+) cell survival (process)
RPS6KA1 activates or gives rise to (+) CREB1
CREB1 promotes (+) cell survival (process)
MAP2K1 activates or gives rise to (+) MAPK3; MAP2K2
MAP2K2 activates or gives rise to (+) MAPK3; MAP2K2; MAP2K1
MAPK1 activates or gives rise to (+) MAPK1; MAPK3
MAPK1 promotes (+) positive regulation of axon extension (process)
MAPK3 activates or gives rise to (+) MAPK1
MAPK3 promotes (+) positive regulation of axon extension (process)